A KEGG ortholog group

Reactions catalysed
* S-Adenosyl-L-methionine + TRIBOA-glucoside <=> S-Adenosyl-L-homocysteine + DIMBOA-glucoside (R08973)

Pathways
* Benzoxazinoid biosynthesis (map00402)
* Biosynthesis of various plant secondary metabolites (map00999)
* Metabolic pathways (map01100)
* Biosynthesis of secondary metabolites (map01110)

Modules
* Benzoxazinoid biosynthesis, indoleglycerol phosphate => DIMBOA-glucoside (M00952)

Functional classification
* Enzymes > 2. Transferases > 2.1  Transferring one-carbon groups > 2.1.1  Methyltransferases > 2.1.1.241  this ortholog

Name of this ortholog: 2,4,7-trihydroxy-1,4-benzoxazin-3-one-glucoside 7-O-methyltransferase
KEGG ortholog K13230
Symbol: BX7
EC: 2.1.1.241

References
* Jonczyk R et al. Elucidation of the final reactions of DIMBOA-glucoside biosynthesis in maize: characterization of Bx6 and Bx7. Plant Physiol 146:1053-63 (2008) doi:10.1104/pp.107.111237
